Pathway figure: Proposed pathway for 1 biosynthesis featuring an AT-less type I PKS and proceeding via 2 as an intermediate
Paper: Cycloheximide and Actiphenol Production in Streptomyces sp. YIM56141 Governed by Single Biosynthetic Machinery Featuring an Acyltransferase-less Type I Polyketide Synthase. Min Yin, et al. Org Lett. 2014 Jun 6;16(11):3072-3075. PMC4051428, F3

Caption: Proposed pathway for 1 biosynthesis featuring an AT-less type I PKS and proceeding via 2 as an intermediate. Abbreviations are ACP, acyl carrier protein; AL, acyl-CoA ligase; AMT, amidotransferase; B, β-branching; DH, dehydratase; KR, ketoreductase; KS, ketosynthase; MT, methyltransferase; R, acyl thioester reductase; SAM, S-adenosylmethionine; TE, thioesterase; and ?, unknown or nonenzymatic.
